Deisopropyldeethylatrazine + H2O <=> 2-Chloro-4-hydroxy-6-amino-1,3,5-triazine + Ammonia
KEGG reaction R05569

## Equation
Deisopropyldeethylatrazine + H2O <=> 2-Chloro-4-hydroxy-6-amino-1,3,5-triazine + Ammonia

## Compounds
* H2O (C00001, H2O)
* Ammonia (C00014, NH3)
* Deisopropyldeethylatrazine (C06560, C3H4ClN5)
* 2-Chloro-4-hydroxy-6-amino-1,3,5-triazine (C08735, C3H3ClN4O)

## Substrate-product pairs
* Deisopropyldeethylatrazine / 2-Chloro-4-hydroxy-6-amino-1,3,5-triazine (RC01427)

## Pathways
* Atrazine degradation (map00791)
* Microbial metabolism in diverse environments (map01120)

## Enzymes
* atrazine chlorohydrolase (EC 3.8.1.8)

## Orthologs
* atrazine chlorohydrolase (atzA, K05394)

## Comment
* melaminde deaminase, TriA
